beta-D-Glucosyl-(1->4)-D-galactose
KEGG compound C22492

Properties
- Formula: C12H22O11
- Exact mass: 342.1162
- Mol weight: 342.30

Reactions
- beta-D-Glucosyl-(1->4)-D-galactose + Orthophosphate <=> D-Glucose 1-phosphate + D-Galactose (R12979, EC 2.4.1.388)

Cross-references
- PubChem: 497619851
